MNXR194261: reaction in the MetaNetX namespace

Reaction: N-acetyl-D-galactosamine + alpha-L-IdoA-(1->3)-beta-D-GalNAc-4-sulfate-(1->4)-alpha-L-IdoA-(1->3)-D-GalNAc-4-sulfate = beta-D-GalNAc-(1->4)-alpha-L-IdoA-(1->3)-beta-D-GalNAc-4-sulfate-(1->4)-alpha-L-IdoA-(1->3)-D-GalNAc-4-sulfate + H2O
Mass and charge balanced.
Compounds:
- N-acetyl-D-galactosamine (MNXM1105933; chebi:28037), C8H15NO6, charge 0, SMILES CC(=O)N[C@H]1C(O)O[C@H](CO)[C@H](O)[C@@H]1O
- alpha-L-IdoA-(1->3)-beta-D-GalNAc-4-sulfate-(1->4)-alpha-L-IdoA-(1->3)-D-GalNAc-4-sulfate (MNXM1116931; chebi:152566), C28H40N2O29S2, charge -4, SMILES CC(=O)N[C@H]1[C@H](O[C@H]2[C@H](O)[C@@H](O)[C@H](O[C@H]3[C@@H](OS(=O)(=O)[O-])[C@@H](CO)OC(O)[C@@H]3NC(C)=O)O[C@H]2C(=O)[O-])O[C@H](CO)[C@H](OS(=O)(=O)[O-])[C@@H]1O[C@@H]1O[C@@H](C(=O)[O-])[C@@H](O)[C@H](O)[C@H]1O
- beta-D-GalNAc-(1->4)-alpha-L-IdoA-(1->3)-beta-D-GalNAc-4-sulfate-(1->4)-alpha-L-IdoA-(1->3)-D-GalNAc-4-sulfate (MNXM1116930; chebi:152565), C36H53N3O34S2, charge -4, SMILES CC(=O)N[C@H]1[C@H](O[C@H]2[C@H](O)[C@@H](O)[C@H](O[C@@H]3[C@@H](NC(C)=O)[C@H](O[C@H]4[C@H](O)[C@@H](O)[C@H](O[C@H]5[C@@H](OS(=O)(=O)[O-])[C@@H](CO)OC(O)[C@@H]5NC(C)=O)O[C@H]4C(=O)[O-])O[C@H](CO)[C@@H]3OS(=O)(=O)[O-])O[C@H]2C(=O)[O-])O[C@H](CO)[C@H](O)[C@@H]1O
- H2O (WATER; mnx:WATER), H2O, charge 0, SMILES [H]O[H]

The same reaction in each source database:
- Rhea 64372: beta-D-GalNAc-(1->4)-alpha-L-IdoA-(1->3)-beta-D-GalNAc-4-sulfate-(1->4)-alpha-L-IdoA-(1->3)-D-GalNAc-4-sulfate + H2O = alpha-L-IdoA-(1->3)-beta-D-GalNAc-4-sulfate-(1->4)-alpha-L-IdoA-(1->3)-D-GalNAc-4-sulfate + N-acetyl-D-galactosamine
